A drug

Properties:
- Formula: C30H35F2N3O
- Exact mass: 491.2748
- Mol weight: 491.61

Efficacy:
- Vasodilator (coronary), Calcium channel blocker

Interactions:
- Drug interaction

Class:
- Cardiovascular agent
- DG01575  Calcium channel blocker

The drug described above: Lidoflazine (USAN/INN)
KEGG drug D04733
Also called: Angex (TN)

Classification:
- Anatomical Therapeutic Chemical (ATC) classification > C CARDIOVASCULAR SYSTEM > C08 CALCIUM CHANNEL BLOCKERS > C08E NON-SELECTIVE CALCIUM CHANNEL BLOCKERS > C08EX Other non-selective calcium channel blockers > C08EX01 Lidoflazine
- Drug groups > Cardiovascular agent > DG01575  Calcium channel blocker

Comment:
- ATC code: C08EX01

Cross-references:
- CAS: 3416-26-0
- PubChem: 47206555
- LigandBox: D04733
- NIKKAJI: J7.732A
